Pathway: 1,6-anhydro-N-acetylmuramate degradation
Organism: Actinobacillus pleuropneumoniae serotype 7 (strain AP76)

Class: Amino-sugar metabolism

Member: Anhydro-N-acetylmuramic acid kinase, gene anmK (APP7_1596), UniProt B3GYL7, EC 2.7.1.170
  1,6-anhydro-N-acetyl-beta-muramate + ATP + H2O = N-acetyl-D-muramate 6-phosphate + ADP + H(+) [RHEA:24952]
  Function: Catalyzes the specific phosphorylation of 1,6-anhydro-N-acetylmuramic acid (anhMurNAc) with the simultaneous cleavage of the 1,6-anhydro ring, generating MurNAc-6-P. Is required for the utilization of anhMurNAc either imported from the medium or derived from its own cell wall murein, and thus plays a role in cell wall recycling.
  Evidence for the pathway: by sequence model
Member: N-acetylmuramic acid 6-phosphate etherase, gene murQ (APP7_1597), UniProt B3GYL8, EC 4.2.1.126
  N-acetyl-D-muramate 6-phosphate + H2O = N-acetyl-D-glucosamine 6-phosphate + (R)-lactate [RHEA:26410]
  Evidence for the pathway: by sequence model
